MNXR164709: reaction in the MetaNetX namespace

Reaction: a tetraketide-[chaxamycin PKS] (MNXM1089841) + H(+) (MNXM1) + O2 (MNXM735438) + NADPH (MNXM738702) = 7-(3-amino-2,5-dihydroxyphenyl)-7-hydroxy-2,6-dimethyl-3,5-dioxoheptanoyl-[chaxamycin PKS] (MNXM1089844) + NADP(+) (MNXM5) + H2O (WATER)
Mass and charge balanced.
Compounds:
- a tetraketide-[chaxamycin PKS] (MNXM1089841; metacycM:Tetraketide-Chaxamycin-PKS), C29H42N4O13PS*2, charge -1, SMILES [*]N[C@@H](COP(=O)([O-])OCC(C)(C)[C@@H](O)C(=O)NCCC(=O)NCCSC(=O)C(C)C(=O)CC(=O)C(C)C(O)C1=CC(O)=CC(N)=C1)C([*])=O
- H(+) (MNXM1; mnx:PROTON), H, charge 1, SMILES [H+]
- O2 (MNXM735438; chebi:15379), O2, charge 0, SMILES O=O
- NADPH (MNXM738702; chebi:57783), C21H26N7O17P3, charge -4, SMILES NC(=O)C1=CN([C@@H]2O[C@H](COP(=O)([O-])OP(=O)([O-])OC[C@H]3O[C@@H](N4C=NC5=C4N=CN=C5N)[C@H](OP(=O)([O-])[O-])[C@@H]3O)[C@@H](O)[C@H]2O)C=CC1
- 7-(3-amino-2,5-dihydroxyphenyl)-7-hydroxy-2,6-dimethyl-3,5-dioxoheptanoyl-[chaxamycin PKS] (MNXM1089844; metacycM:Tetraketide-OH-Chaxamycin-PKS), C29H42N4O14PS*2, charge -1, SMILES [*]N[C@@H](COP(=O)([O-])OCC(C)(C)[C@@H](O)C(=O)NCCC(=O)NCCSC(=O)C(C)C(=O)CC(=O)C(C)C(O)C1=CC(O)=CC(N)=C1O)C([*])=O
- NADP(+) (MNXM5; chebi:58349), C21H25N7O17P3, charge -3, SMILES NC(=O)C1=CC=C[N+]([C@@H]2O[C@H](COP(=O)([O-])OP(=O)([O-])OC[C@H]3O[C@@H](N4C=NC5=C4N=CN=C5N)[C@H](OP(=O)([O-])[O-])[C@@H]3O)[C@@H](O)[C@H]2O)=C1
- H2O (WATER; mnx:WATER), H2O, charge 0, SMILES [H]O[H]
EC numbers: 1.14.13.M73

The same reaction in each source database:
- MetaCyc RXN-20289: a tetraketide-[chaxamycin PKS] + dioxygen + NADPH + H+ => 7-(3-amino-2,5-dihydroxyphenyl)-7-hydroxy-2,6-dimethyl-3,5-dioxoheptanoyl-[chaxamycin PKS] + H2O + NADP+
